RRP14 (SGD:S000001565)
Organism: Saccharomyces cerevisiae S288C
Type: Gene Ontology causal activity model

Annotated activities:
- RRP14 acts in ribosomal large subunit biogenesis [PMID 17804645]
- RRP14 acts in ribosomal small subunit biogenesis [PMID 17272295]
- RRP14 has no recorded molecular function [GO_REF:0000015]
Other statements:
- RRP14 (located in nucleolus) [PMID 17804645]